Acarbose and validamycin biosynthesis in Corynebacterium striatum
Subsystem of iCstrKCNa01FB23 (BioModels MODEL2304270005), a genome-scale metabolic model of Corynebacterium striatum. It holds 2 reactions and 3 genes.

- DTTP + D-Glucose 1-phosphate + H+ => DTDPglucose + Diphosphate in the cytosol. Glucose-1-phosphate thymidylyltransferase (EC 2.7.7.24), encoded by WP_086892194. Rhea 15225, 15226; KEGG R02328; MetaNetX MNXR69063.
- DTDPglucose => DTDP-4-dehydro-6-deoxy-D-glucose + H2O in the cytosol. DTDPglucose 4,6-dehydratase (EC 4.2.1.46), encoded by WP_086890349 or WP_086892192. Rhea 17221, 17222; KEGG R06513; MetaNetX MNXR5009.